Possible Homo sapiens genes, matched automatically to the figure's text: APRT, MFAP1, NT5E, ADO, ADRA1D, IGKV2D-29, LIPE, NAAA

Caption: The mechanism diagram for the protective effects of AMP‐mediated adenosine signaling pathway on hyperlipidemic obese mice. AMP, adenosine monophosphate; ADO, adenosine; A2A, adenosine receptor 2A; A1, adenosine receptor 1; A3, adenosine receptor 3; A2B, adenosine receptor 2B; CD73, ecto‐5′‐nucleotidase; DNMTs, DNA methyltransferase; HSL, hormone‐sensitive lipase
Paper: Adenosine Monophosphate Improves Lipolysis in Obese Mice by Reducing DNA Methylation via ADORA2A Activation by Ecto‐5′‐Nucleotidase (CD73). Zhijuan Cui, et al. Adv Sci (Weinh). 2025 Apr;12(14). PMC11984851, F7
Pathway figure: Mechanism diagram for the protective effects of AMP‐mediated adenosine signaling pathway on hyperlipidemic obese mice
